Left side:
- decanoyl-CoA [decanoyl-CoA(4−)]: CHEBI:61430; formula C31H50N7O17P3S, charge -4; SMILES CCCCCCCCCC(=O)SCCNC(=O)CCNC(=O)[C@H](O)C(C)(C)COP(=O)([O-])OP(=O)([O-])OC[C@H]1O[C@@H](n2cnc3c(N)ncnc32)[C@H](O)[C@@H]1OP(=O)([O-])[O-]
- glycine [glycine zwitterion]: CHEBI:57305; formula C2H5NO2, charge 0; SMILES [NH3+]CC(=O)[O-]
Right side:
- N-decanoylglycine [N-decanoylglycinate]: CHEBI:142680; formula C12H22NO3, charge -1; SMILES CCCCCCCCCC(=O)NCC(=O)[O-]
- CoA [coenzyme A(4−)]: CHEBI:57287; formula C21H32N7O16P3S, charge -4; SMILES CC(C)(COP(=O)([O-])OP(=O)([O-])OC[C@H]1O[C@@H](n2cnc3c(N)ncnc32)[C@H](O)[C@@H]1OP(=O)([O-])[O-])[C@@H](O)C(=O)NCCC(=O)NCCS
- H(+) [hydron]: CHEBI:15378; formula H, charge 1; SMILES [H+]
Reaction SMILES (left to right): CCCCCCCCCC(=O)SCCNC(=O)CCNC(=O)[C@H](O)C(C)(C)COP(=O)([O-])OP(=O)([O-])OC[C@H]1O[C@@H](N2C=NC3=C(N)N=CN=C32)[C@H](O)[C@@H]1OP(=O)([O-])[O-].[NH3+]CC(=O)[O-]>>CCCCCCCCCC(=O)NCC(=O)[O-].CC(C)(COP(=O)([O-])OP(=O)([O-])OC[C@H]1O[C@@H](N2C=NC3=C2N=CN=C3N)[C@H](O)[C@@H]1OP(=O)([O-])[O-])[C@@H](O)C(=O)NCCC(=O)NCCS.[H+]
Status: approved, chemically balanced.

Enzymes curated in Swiss-Prot (1 proteins, 1 organisms):
- Homo sapiens (Human): GLYATL2, Glycine N-acyltransferase-like protein 2 (Q8WU03; experimental; PMID:20305126)

Literature: PMID:20305126

These participants make up RHEA:64248: decanoyl-CoA + glycine = N-decanoylglycine + CoA + H(+)
Gene Ontology function: GO:0047961 glycine N-acyltransferase activity
Specific form of: a fatty acyl-CoA + glycine = an N-(fatty acyl)-glycine + CoA + H(+) (RHEA:64244)
